Organism: Homo sapiens
Source: HGNC, mainclass

Members (9):
- MVB12A, MVB12B, TSG101, UBAP1, VPS28, VPS37A, VPS37B, VPS37C, VPS37D

Category: ESCRT-I